Tretinoin
Chlorocebus aethiops, Comparative Toxicogenomics Database, MeSH D014212

Interactions in context:
- Imatinib Mesylate inhibits the reaction [Tretinoin results in increased phosphorylation of MAPK14 protein] (PMID 12032135)
- Tretinoin results in increased phosphorylation of and results in increased activity of MAPK14 protein (PMID 12032135)
- Wortmannin promotes the reaction [Tretinoin results in increased phosphorylation of MAPK14 protein] (PMID 12032135)
